Organism: Mus musculus
Source: iPTMnet
Note: the organism is that of the substrates

Substrates (phosphorylation sites) (1):
- Map2k1 (mitogen-activated protein kinase kinase 1): S222 (SIGNOR); PMID 7731726

Enzyme: Mos
